A biochemical reaction

## Equation
alpha-Maltose 1-phosphate + Amylose(n) <=> Orthophosphate + Amylose(n+2)

## Compounds
- Orthophosphate (C00009, H3PO4)
- Amylose (C00718, (C6H10O5)n)
- alpha-Maltose 1-phosphate (C20237, C12H23O14P)

## Pathways
- Starch and sucrose metabolism (map00500)
- Metabolic pathways (map01100)

This reaction is alpha-maltose 1-phosphate:(1->4)-alpha-D-glucan 4-alpha-D-maltosyltransferase.
KEGG reaction R09994

## Enzymes
- starch synthase (maltosyl-transferring) (EC 2.4.99.16)

## Orthologs
- starch synthase (maltosyl-transferring) (glgE, K16147)

## Cross-references
- RHEA: 42695
